Mvk (MGI:MGI:107624)
Organism: Mus musculus
Type: Gene Ontology causal activity model

Annotated activities:
- Mvk has mevalonate kinase activity [PMID 11792727]